Hsf1: innate immunity interactions
Curated in InnateDB. Organism: Mus musculus.

Hsf1 physically associates with Hspa1a promoter (physical association; Hspa1a DNA). chromatin immunoprecipitation assay, neuron, hippocampus, PMID 24849358
Hsf1 physically associates with Ttr promoter (physical association; Ttr DNA). chromatin immunoprecipitation assay, neuron, hippocampus, PMID 24849358